MNXR143214: Mannose inositol P 2 ceramide ceramide 1 26C phospholipase C

Reaction: Mannose inositol P 2 ceramide ceramide 1 26C (yeast specific) + 100 H2O = 100 Ceramide 1 Sphinganinen C260 + 100 Mannose inositol P 2
Not balanced or not checked.

The same reaction in each source database:
- BiGG MIP2C126PLC_SC (Mannose inositol P 2 ceramide ceramide 1 26C phospholipase C): H+ + Ceramide 1  Sphinganinen C260  C44H89NO3 + Mannose  inositol P 2 C18H31O22P2 = H2O H2O + 0.01 Mannose  inositol P 2 ceramide  ceramide 1  26C   yeast specific C6200H11900N100O2400P200
